Compound: Thermobiszeaxanthin-15-15
KEGG compound C15964

Properties:
- Formula: C82H132O14
- Exact mass: 1340.9617
- Mol weight: 1341.9171

Classification:
- Lipids > PR  Prenol lipids > PR01 Isoprenoids > PR0107 C40 isoprenoids (tetraterpenes)

Cross-references:
- PubChem: 47205277
- ChEBI: 80213
- LIPIDMAPS: LMPR01070112
- NIKKAJI: J2.799.806B
